One subsystem of iIS312_Trypomastigote, a genome-scale metabolic model of Trypanosoma cruzi Dm28c: 2 reactions and 3 genes.

1. Stearoyl-CoA desaturase (n-C18:0CoA -> n-C18:1CoA)
   H+ + NADPH + O2 + Stearyl CoA n C180CoA -> 2 H2O + NADP+ + Oleoyl CoA n C1819CoA  (cytosol)
   Genes: TCDM_09345 or TCDM_09541

2. Acetyl Coa carboxylase  mitochondrial, EC 6.4.1.2
   Acetyl-CoA + ATP C10H12N5O13P3 + Bicarbonate -> ADP C10H12N5O10P2 + H+ + Malonyl CoA + Phosphate  (mitochondria)
   Genes: TCDM_08578 Closed in the default model.

Genes: TCDM_09345, TCDM_09541, TCDM_08578

Subsystem: *Fatty Acid Synthesis